Pathway: Amino-acid degradation
Organism: Escherichia coli O157:H7

Class: Amino-acid degradation

Member: Glutarate 2-hydroxylase, gene glaH (Z3956), UniProt Q8X954, EC 1.14.11.64
  glutarate + 2-oxoglutarate + O2 => (S)-2-hydroxyglutarate + succinate + CO2 [RHEA:13821]
  Cofactors: Fe(2+)
  Evidence for the pathway: by sequence model
Member: Gamma-aminobutyraldehyde dehydrogenase, gene patD (Z2275), UniProt Q8X9W5, EC 1.2.1.19, 1.2.1.-
  4-aminobutanal + NAD(+) + H2O => 4-aminobutanoate + NADH + 2 H(+) [RHEA:19105]
  5-aminopentanal + NAD(+) + H2O => 5-aminopentanoate + NADH + 2 H(+) [RHEA:61632]
  Evidence for the pathway: by sequence model
